# B cells
Organism: Homo sapiens
Source: UniProt tissue, tissue

Members (13):
CD160, CTSG, GPR171, GPR61, HLA-DRA, HLA-DRB1, HLA-DRB3, HLA-F, LILRA4, LILRB1, LILRB2, P2RY8, TAP1